MNXR203214: reaction in the MetaNetX namespace

Reaction: 2 oxidized [4Fe-4S]-[ferredoxin] + an aldehyde + H2O = 2 reduced [4Fe-4S]-[ferredoxin] + a carboxylate
Not balanced or not checked.
Compounds:
- oxidized [4Fe-4S]-[ferredoxin] (MNXM1563418; rheaG:18797)
- an aldehyde (MNXM277; chebi:17478), CHO*, charge 0, SMILES [*]C=O
- H2O (WATER; mnx:WATER), H2O, charge 0, SMILES [H]O[H]
- reduced [4Fe-4S]-[ferredoxin] (MNXM1563419; rheaG:18798)
- a carboxylate (MNXM739611; chebi:29067), CO2*, charge -1, SMILES [*]C(=O)[O-]

The same reaction in each source database:
- Rhea 80651: 2 oxidized [4Fe-4S]-[ferredoxin] + an aldehyde + H2O = 2 reduced [4Fe-4S]-[ferredoxin] + a carboxylate + 3 H(+)
